Pathway: spermidine biosynthesis
Organism: Neisseria meningitidis serogroup A / serotype 4A (strain DSM 15465 / Z2491)

Class: Amine and polyamine biosynthesis

Sub-pathway: spermidine from putrescine
Step 1 of 1: Polyamine aminopropyltransferase, gene speE (NMA1087), UniProt P60593, EC 2.5.1.16
  S-adenosyl 3-(methylsulfanyl)propylamine + putrescine = S-methyl-5'-thioadenosine + spermidine + H(+) [RHEA:12721]
  Location: Cytoplasm
  Function: Catalyzes the irreversible transfer of a propylamine group from the amino donor S-adenosylmethioninamine (decarboxy-AdoMet) to putrescine (1,4-diaminobutane) to yield spermidine.
  Evidence for the pathway: by sequence model
